Kinetic measurements of one enzymatic reaction
Bacteroides fragilis: keratan-sulfate endo-1,4-beta-galactosidase (EC 3.2.1.103). Source: Kinetic studies on endo-beta-galactosidase by a novel colorimetric assay and synthesis of N-acetyllactosamine-repeating oligosaccharide beta-glycosides using its transglycosylation activity (PMID 12950254).
  - forward direction; rate law Michaelis-Menten; pH 5.8, 37 °C; kcat 0.21 s^-1, Vmax 7.167e-06 mol s^-1 g^-1, Km(GlcNAc-beta1->3Gal-beta1->4Glc-beta-pNP) 0.00216 M, concentration(GlcNAc-beta1->3Gal-beta1->4Glc-beta-pNP) 0.0001 to 0.0008 M, kcat/Km(GlcNAc-beta1->3Gal-beta1->4Glc-beta-pNP) 100 M^-1 s^-1
Citrobacter freundii: keratan-sulfate endo-1,4-beta-galactosidase (EC 3.2.1.103). Source: Kinetic studies on endo-beta-galactosidase by a novel colorimetric assay and synthesis of N-acetyllactosamine-repeating oligosaccharide beta-glycosides using its transglycosylation activity (PMID 12950254).
  - forward direction; rate law Michaelis-Menten; pH 5.8, 37 °C; kcat/Km(GlcNAc-beta1->3Gal-beta1->4Glc-beta-pNP) 460 M^-1 s^-1, kcat 0.86 ± 0.1 s^-1, Vmax 3.133e-05 ± 3.667e-06 mol s^-1 g^-1, concentration(GlcNAc-beta1->3Gal-beta1->4Glc-beta-pNP) 0.0001 to 0.0008 M, Vmax/Km(GlcNAc-beta1->3Gal-beta1->4Glc-beta-pNP) 0.035 l g^-1 s^-1, Km(GlcNAc-beta1->3Gal-beta1->4Glc-beta-pNP) 0.00087 ± 0.00015 M

Reaction: GlcNAc-beta1->3Gal-beta1->4Glc-beta-pNP + H2O <-> p-Nitrophenyl-beta-D-glucoside + GlcNAc-beta1->3Gal (SABIO-RK)